Kinetic measurements of one enzymatic reaction
Escherichia coli: isocitrate dehydrogenase (NADP+) (EC 1.1.1.42), icd (P08200). Source: Mutational analysis of the catalytic residues lysine 230 and tyrosine 160 in the NADP(+)-dependent isocitrate dehydrogenase from Escherichia coli (PMID 7819221).
  - reverse direction; recombinant; pH 7.8; Km((R)-2-Hydroxyglutarate) 0.003 M, kcat 0.000724 s^-1, kcat/Km((R)-2-Hydroxyglutarate) 0.241 M^-1 s^-1
  - reverse direction
Homo sapiens: isocitrate dehydrogenase (NADP+) (EC 1.1.1.42).
  - forward direction; recombinant; pH 7.5, 37 °C; kcat 0.019 ± 0.001 s^-1, concentration(2-Oxoglutarate) 0 to 0.05 M, kcat/Km(2-Oxoglutarate) 40 ± 20 M^-1 s^-1, Km(2-Oxoglutarate) 0.0005 ± 0.0003 M

Reaction: H+ + NADPH + 2-Oxoglutarate <-> NADP+ + (R)-2-Hydroxyglutarate (SABIO-RK)